A compound

Properties
Formula: C6H10O8S
Exact mass: 242.0096
Mol weight: 242.21

Reactions
Sulfoquinovose + NAD+ <=> this compound + NADH + H+ (R11036, EC 1.1.1.390)
this compound + H2O <=> 6-Deoxy-6-sulfo-D-gluconate (R11242, EC 3.1.1.99)
6-Sulfo-alpha-D-quinovose + NAD+ <=> this compound + NADH + H+ (R13567, EC 1.1.1.390)
6-Sulfo-beta-D-quinovose + NAD+ <=> this compound + NADH + H+ (R13568, EC 1.1.1.390)

Pathways
Sulfoquinovose metabolism (map00566)
Metabolic pathways (map01100)

Modules
Sulfoquinovose degradation, sulfoglycolytic Entner-Doudoroff pathway, sulfoquinovose => (S)-3-sulfolactate (M01050)

The compound described above: 6-Deoxy-6-sulfo-D-glucono-1,5-lactone
KEGG compound C21064

Cross-references
PubChem: 295369326
